Bordbar2011_TissueSpecific-Adipocyte_MetabolicNetwork (BioModels MODEL1111070000): Fatty Acid Metabolism
Organism: Homo sapiens
1 reaction and 10 genes.

reaction | equation | compartment | EC | gene rule | PMID
fatty-acid--CoA ligase (docosanoate, C22:0) | ATP + CoA + docosanoate (n-C22:0) <=> AMP + docosanoyl-CoA (C22:0CoA) + Diphosphate | cytoplasm | - | NM_203372.1 or NM_004458.1 or NM_203379.1 or NM_001009185.1 or NM_001995.2 or NM_004457.3 or NM_203380.1 or NM_016234.3 or NM_015256.2 or NM_022977.1 | -